# METTL9
Organism: Homo sapiens
Identifier: Q9H1A3
Protein name: Protein-L-histidine N-pros-methyltransferase

Regulation collected from pathway and interaction resources:
- FOXP3 (Forkhead box protein P3) regulates transcription of METTL9 [HTRIdb; PMID 20554955]

Intercellular roles and location: intracellular, secreted, transmembrane